Causal activity model. Organism: Mus musculus.

1. activity of Xpc [mutant phenotype: PMID 17049932]
   is causally upstream of or within pyrimidine dimer repair by nucleotide-excision repair [mutant phenotype: PMID 17049932]
2. activity of Xpc [mutant phenotype: PMID 17049932]
   is causally upstream of or within nucleotide-excision repair [mutant phenotype: PMID 17049932]

Gene products: Xpc

Model: PMID:17049932mouse LN